Ortholog: ectoine hydroxylase
KEGG ortholog K10674
Symbol: ectD
EC: 1.14.11.55

[Reactions catalysed]
* Ectoine + 2-Oxoglutarate + Oxygen <=> 5-Hydroxyectoine + Succinate + CO2 (R08050)

[Pathways]
* Glycine, serine and threonine metabolism (map00260)
* Metabolic pathways (map01100)
* Microbial metabolism in diverse environments (map01120)

[Functional classification]
* Enzymes > 1. Oxidoreductases > 1.14  Acting on paired donors, with incorporation or reduction of molecular oxygen > 1.14.11  With 2-oxoglutarate as one donor, and incorporation of one atom of oxygen into each donor > 1.14.11.55  ectoine hydroxylase

[References]
* Bursy J et al. Osmotically induced synthesis of the compatible solute hydroxyectoine is mediated by an evolutionarily conserved ectoine hydroxylase. J Biol Chem 282:31147-55 (2007) doi:10.1074/jbc.M704023200
